HC Blue No. 2
KEGG compound C19429
Also called: 2,2'-[[4-[(2-Hydroxyethyl)amino]-3-nitrophenyl]imino]bis-ethanol

[Properties]
Formula: C12H19N3O5
Exact mass: 285.1325
Mol weight: 285.2964

[Cross-references]
CAS: 33229-34-4
PubChem: 124490101
ChEBI: 82472
